NrdR regulon
Teredinibacter turnerae T7901, RegPrecise 3

Biological process: Deoxyribonucleotide biosynthesis
Effector: Deoxyribonucleotides
Regulator family: NrdR
Regulator locus tag: TERTU_3705
Regulog: NrdR - Oceanospirillales/Alteromonadales
Regulator type: Transcription factor
Regulation mode: repressor
Size: 4 genes in 2 operons
Method: comparative genomics reconstruction; positions are relative to the first gene's start codon

Regulated operons:
Operon nrdA-nrdB
  Sites: CCGCATTATCTTGTAT at -292 (score 3.7); CCCCAATATATGGTGT at -261 (score 4.9)
  nrdA (TERTU_0730): Ribonucleotide reductase of class Ia (aerobic), alpha subunit (EC 1.17.4.1)
  nrdB (TERTU_0729): Ribonucleotide reductase of class Ia (aerobic), beta subunit (EC 1.17.4.1)
Operon nrdJa-nrdJa
  Site: ACACCATATATTGGGG at -22 (score 5.2)
  nrdJa (TERTU_1637): Ribonucleotide reductase of class II (coenzyme B12-dependent) (EC 1.17.4.1)
  nrdJa (TERTU_1636): Ribonucleotide reductase of class II (coenzyme B12-dependent), alpha subunit (EC 1.17.4.1)
